Cadmium
Chironomus tepperi, Comparative Toxicogenomics Database, MeSH D002104

Cadmium results in increased expression of mRNA:
- CBS, GSS (PMID 24603357)

Cadmium results in decreased expression of mRNA:
- AHCY (PMID 24603357)
